Urolithin A targets the AKT/WNK1 axis to induce autophagy and exert anti-tumor effects in cholangiocarcinoma
Urolithin A targets the AKT/WNK1 axis to induce autophagy and exert anti-tumor effects in cholangiocarcinoma. Hidenori Sahashi, et al. Front Oncol. 2022;12:963314. PMC9539031, F6

A proposed model of the mechanism. UA treatment reduces cell proliferation by inhibiting the activation of AKT, and inducing autophagy via the WNK1 pathway. As a result, cancer cell survival is suppressed by UA in cholangiocarcinoma cells.
